Reaction: L-cysteinylglycine [side 1] = L-cysteinylglycine [side 2]
Mass and charge balanced. Transport between compartments.

The same reaction in each source database:
- BiGG: Cys Gly C5H10N2O3S [periplasm] = Cys Gly C5H10N2O3S [extracellular]
- BiGG: Cys Gly C5H10N2O3S [model boundary] = Cys Gly C5H10N2O3S [extracellular]
- ModelSEED: Cys-Gly [inside] = Cys-Gly [outside]
- ModelSEED: Cys-Gly [outside] = Cys-Gly [inside]
- VMH: L-cysteinylglycine [extracellular] => L-cysteinylglycine [periplasm]

Names: L-Cysteinylglycine transport via diffusion (extracellular to periplasm); Cys-Gly exchange; CGLYtex; L-Cysteinylglycine transport via diffusion; TR_met722_c_v; TRANS-RXNBWI-115486.ce.maizeexp.CYS-GLY_CYS-GLY

Source identifiers: BiGG CGLYtex, BiGG EX_cgly_e, ModelSEED rxn08211, ModelSEED rxn32915, ModelSEED rxn38732, VMH CGLYtex
MetaNetX MNXR96658
